A KEGG ortholog group

[Pathways]
  MAPK signaling pathway - yeast (map04011)
  Ubiquitin mediated proteolysis (map04120)
  Endocytosis (map04144)
  Tight junction (map04530)
  Epstein-Barr virus infection (map05169)

[Functional classification]
  KEGG Orthology (KO) > Brite Hierarchies > Protein families: genetic information processing > Membrane trafficking
  KEGG Orthology (KO) > Brite Hierarchies > Protein families: genetic information processing > Ubiquitin system
  KEGG Orthology (KO) > Brite Hierarchies > Protein families: genetic information processing > Mitochondrial biogenesis
  Enzymes > 2. Transferases > 2.3  Acyltransferases > 2.3.2  Aminoacyltransferases > 2.3.2.26  HECT-type E3 ubiquitin transferase
  Membrane trafficking > Endocytosis > Clathrin-mediated endocytosis > Ubiquitin E3 ligases
  Ubiquitin system > Ubiquitin ligases (E3) > HECT type E3
  Mitochondrial biogenesis > Mitochondrial quality control factors > Mitochondrial dynamics > Morphogenesis factors

Name of this ortholog: E3 ubiquitin-protein ligase NEDD4
KEGG ortholog K10591
Symbol: NEDD4, RSP5
EC: 2.3.2.26

[Genes in model organisms]
  Homo sapiens (human): NEDD4
  Mus musculus (house mouse): Nedd4
  Drosophila melanogaster (fruit fly): Nedd4
  Caenorhabditis elegans (nematode): Y92H12A.2
  Saccharomyces cerevisiae (budding yeast): RSP5
  Rattus norvegicus (rat): Nedd4
  Danio rerio (zebrafish): nedd4a
  Schizosaccharomyces pombe (fission yeast): pub3, pub1, pub2

[Cross-references]
  COG: COG5021

[References]
  Persaud A et al. Nedd4-1 binds and ubiquitylates activated FGFR1 to control its endocytosis and function. EMBO J 30:3259-73 (2011) doi:10.1038/emboj.2011.234
  Staub O et al. WW domains of Nedd4 bind to the proline-rich PY motifs in the epithelial Na+ channel deleted in Liddle's syndrome. EMBO J 15:2371-80 (1996) PMID:8665844
  Wang G et al. Functional domains of the Rsp5 ubiquitin-protein ligase. Mol Cell Biol 19:342-52 (1999) PMID:9858558
